Cold stress proteins

Organism: Bacillus subtilis 168
Source: SubtiWiki functional category

Genes and their functions:
- cshA (BSU_04580): RNA helicase
   product: DEAD-box RNA helicase
   reaction: RNA helicase; required for ribosome assembly (biogenesis of the large subunit) [PMID 23175651]; unwind duplex RNA with or without overhangs [PMID 28238534]; ATP + H2O => ADP + H+ + phosphate (according to UniProt)
   localization: cytoplasma, colocalizes with the ribosomes [PMID 16352840, 27708634], may also associate with the cell membrane [PMID 20572937]
- cspB (BSU_09100): RNA chaperone
   product: major cold-shock protein
   localization: cytoplasm (according to Swiss-Prot), cytoplasma, colocalizes with the ribosomes [PMID 16352840]
- cspC (BSU_05120): RNA chaperone
   product: cold shock protein
   localization: cytoplasm (according to Swiss-Prot)
- cspD (BSU_21930): RNA chaperone
   product: cold shock protein
- des (BSU_19180): adaptation of membrane fluidity at low temperatures
   product: phospholipid desaturase
   reaction: introduces double bonds into long chain fatty acids [PMID 21665975]
   cofactors: des receives electrons from ferredoxin (fer) or from either of the two flavodoxins, ykuN or ykuP, the three proteins can functionally replace each other [PMID 21665975]
   localization: integral membrane protein [PMID 21665975]
- desK (BSU_19190): regulation of cold shock expression of des
   product: two-component sensor kinase
   reaction: autophosphorylation, phosphorylation of desR; ATP + desK L-histidine => ADP + desK-N-phospho-L-histidine (according to UniProt)
   cofactors: Mg2+ [PMID 36693130]
   effectors: unsaturated fatty acids are negative effectors of the system; acidic pH results in protonation of glutamate residues and breaking of intramolecular salt bridges, this results in helix destabilization, desR will not be activated [PMID 32823946]
   modification: autophosphorylation on a His residue
   localization: membrane (transmembrane segments)
- desR (BSU_19200): regulation of cold shock expression of des
   product: two-component response regulator
   reaction: transcription activation of the des operon when phosphorylated by desK
   modification: phosphorylated by desK on an Asp residue
- ydjO (BSU_06270): unknown
   modification: phosphorylated on Arg-7 [PMID 22517742]
- ylaG (BSU_14770): unknown
   reaction: in E. coli, the corresponding protein (BipA) incorporates ribosomal protein L6 into the nascent large ribosomal subunit [PMID 30305394]
   localization: cytoplasm (according to UniProt)
- yplP (BSU_21780): required for survival at low temperatures
   product: transcriptional activator (for sigL-dependent promoter)
- ytrA (BSU_30460): control of cell envelope stress responses
   product: transcriptional repressor (GntR family)
- ytrB (BSU_30450): unknown
   product: ABC transporter (ATP-binding protein)
   localization: cell membrane (via ytrC-ytrD) [PMID 10986249]
- ytrC (BSU_30440): unknown
   product: ABC transporter (hydrophobic protein, probably channel protein)
   localization: cell membrane (according to UniProt)
- ytrD (BSU_30430): unknown
   product: ABC transporter (hydrophobic protein, probably channel protein)
   localization: cell membrane [PMID 41347500]
- ytrE (BSU_30420): unknown
   product: ABC transporter (ATP-binding protein)
   reaction: ATP hydrolysis [PMID 41161309]
   kinetics: Vmax 248 ± 11 nmol ATP/min/mg [PMID 41161309]; Michaelis constant (Km) 317 ± 6 μM for ATP [PMID 41161309]
   localization: cell membrane (via ytrF) [PMID 41161309]
- ytrF (BSU_30410): unknown
   product: ABC transporter (membrane protein)
   localization: cell membrane [PMID 10986249]

Parent categories: Lifestyles > Coping with stress
